Reaction: 3-hydroxyglutaryl-[acp]-methyl-ester hydro-lyase
KEGG reaction R10117

## Equation
3-Hydroxyglutaryl-[acp] methyl ester <=> Enoylglutaryl-[acp] methyl ester + H2O

## Compounds
H2O (C00001, H2O)
3-Hydroxyglutaryl-[acp] methyl ester (C20373, C6H9O4SR)
Enoylglutaryl-[acp] methyl ester (C20374, C6H7O3SR)

## Substrate-product pairs
3-Hydroxyglutaryl-[acp] methyl ester / Enoylglutaryl-[acp] methyl ester (RC01095)

## Pathways
Biotin metabolism (map00780)
Metabolic pathways (map01100)
Biosynthesis of cofactors (map01240)

## Modules
Pimeloyl-ACP biosynthesis, BioC-BioH pathway, malonyl-ACP => pimeloyl-ACP (M00572)

## Enzymes
3-hydroxyacyl-[acyl-carrier-protein] dehydratase (EC 4.2.1.59)

## Orthologs
3-hydroxyacyl-[acyl-carrier-protein] dehydratase (fabZ, K02372): Arabidopsis AT2G22230, AT5G10160; E. coli fabZ
